Kinetic measurements of one enzymatic reaction
Bacillus sp.: quorum-quenching N-acyl-homoserine lactonase (EC 3.1.1.81), aiiA (Q9L8R8). Source: Specificity and enzyme kinetics of the quorum-quenching N-Acyl homoserine lactone lactonase (AHL-lactonase) (PMID 14734559).
  - forward direction; rate law Michaelis-Menten; recombinant; pH 7.4, 22 °C; concentration(unknown compound) 1e-06 M, kcat/Km(N-(3-Hydroxybutanoyl)-L-homoserine lactone) 3900 M^-1 s^-1, kcat 29.3 s^-1, concentration(N-(3-Hydroxybutanoyl)-L-homoserine lactone) 0.0003 to 0.02 M, Km(N-(3-Hydroxybutanoyl)-L-homoserine lactone) 0.00751 M

Reaction: H2O + N-(3-Hydroxybutanoyl)-L-homoserine lactone <-> N-(3-Hydroxybutanoyl)-L-homoserine (SABIO-RK)
MetaNetX Reaction: MNXR132169